Relations of Homo sapiens UBE2Q2P16 in Comparative Toxicogenomics Database, through Pathway Commons

UBE2Q2P16 is affected by Lactic Acid [PMID 30851411].